Glycerol degradation via glycerol kinase pathway in Xanthomonas campestris pv. campestris (strain 8004)

Class: Polyol metabolism

Sub-pathway: sn-glycerol 3-phosphate from glycerol
Step 1 of 1: Glycerol kinase, gene glpK (XC_0370), UniProt Q4UZR8, EC 2.7.1.30
  glycerol + ATP = sn-glycerol 3-phosphate + ADP + H(+) [RHEA:21644]
  Regulation: Inhibited by fructose 1,6-bisphosphate (FBP).
  Evidence for the pathway: by sequence model
